KLHL36: innate immunity interactions
Curated in InnateDB. Organism: Homo sapiens.

- CUL3 interacts with KLHL36 (physical association). affinity chromatography technology, PMID 21145461; anti tag coimmunoprecipitation, epithelial cell, embryonic kidney cell line, PMID 21145461